NAD(+) biosynthesis in Bordetella bronchiseptica (strain ATCC BAA-588 / NCTC 13252 / RB50) (Alcaligenes bronchisepticus)

Class: Cofactor biosynthesis

Sub-pathway: iminoaspartate from L-aspartate (dehydrogenase route)
Step 1 of 1: L-aspartate dehydrogenase 1, gene nadX1 (BB0260), UniProt Q7WQR6, EC 1.4.1.21
  L-aspartate + NADP(+) + H2O = oxaloacetate + NH4(+) + NADPH + H(+) [RHEA:11784]
  L-aspartate + NAD(+) + H2O = oxaloacetate + NH4(+) + NADH + H(+) [RHEA:11788]
  Function: Specifically catalyzes the NAD or NADP-dependent dehydrogenation of L-aspartate to iminoaspartate.
  Evidence for the pathway: by sequence model
Step 1 of 1: L-aspartate dehydrogenase 2, gene nadX2 (BB1747), UniProt Q7WLJ8, EC 1.4.1.21
  L-aspartate + NADP(+) + H2O = oxaloacetate + NH4(+) + NADPH + H(+) [RHEA:11784]
  L-aspartate + NAD(+) + H2O = oxaloacetate + NH4(+) + NADH + H(+) [RHEA:11788]
  Function: Specifically catalyzes the NAD or NADP-dependent dehydrogenation of L-aspartate to iminoaspartate.
  Evidence for the pathway: by sequence model
Step 1 of 1: L-aspartate dehydrogenase 3, gene nadX3 (BB4781), UniProt Q7WE57, EC 1.4.1.21
  L-aspartate + NADP(+) + H2O = oxaloacetate + NH4(+) + NADPH + H(+) [RHEA:11784]
  L-aspartate + NAD(+) + H2O = oxaloacetate + NH4(+) + NADH + H(+) [RHEA:11788]
  Evidence for the pathway: by sequence model

Sub-pathway: nicotinate D-ribonucleotide from nicotinate
Step 1 of 1: Nicotinate phosphoribosyltransferase, gene pncB (BB3780), UniProt Q7WCZ8, EC 6.3.4.21
  5-phospho-alpha-D-ribose 1-diphosphate + nicotinate + ATP + H2O = nicotinate beta-D-ribonucleotide + ADP + phosphate + diphosphate [RHEA:36163]
  Function: Catalyzes the synthesis of beta-nicotinate D-ribonucleotide from nicotinate and 5-phospho-D-ribose 1-phosphate at the expense of ATP.
  Evidence for the pathway: by sequence model

Sub-pathway: deamido-NAD(+) from nicotinate D-ribonucleotide
Step 1 of 1: Probable nicotinate-nucleotide adenylyltransferase, gene nadD (BB1868), UniProt Q7WL81, EC 2.7.7.18
  nicotinate beta-D-ribonucleotide + ATP + H(+) = deamido-NAD(+) + diphosphate [RHEA:22860]
  Evidence for the pathway: by sequence model
